Aryl hydrocarbon receptor signalling

Organism: Homo sapiens
Source: Reactome R-HSA-8937144; GO: xenobiotic metabolic process (GO:0006805)

The aryl hydrocarbon receptor (AHR) is a ligand-activated transcription factor that belongs to the basic helix-loop-helix/PER-ARNT-SIM family of DNA binding proteins and controls the expression of a diverse set of genes. Two major types of environmental compounds can activate AHR signaling: halogenated aromatic hydrocarbons such as 2,3,7,8-tetrachlorodibenzo-p-dioxin (TCDD) and polycyclic aromatic hydrocarbons (PAH) such as benzo(a)pyrene. Unliganded AHR forms a complex in the cytosol with two copies of 90kD heat shock protein (HSP90AB1), one X-associated protein (AIP), and one p23 molecular chaperone protein (PTGES3). After ligand binding and activation, the AHR complex translocates to the nucleus, disassociates from the chaperone subunits, dimerises with the aryl hydrocarbon receptor nuclear translocator (ARNT) and transactivates target genes via binding to xenobiotic response elements (XREs) in their promoter regions. AHR targets genes of Phase I and Phase II metabolism, such as cytochrome P450 1A1 (CYP1A1), cytochorme P450 1B1 (CYP1B1), NAD(P)H:quinone oxidoreductase I (NQO1) and aldehyde dehydrogenase 3 (ALHD3A1). This is thought to be an organism's response to foreign chemical exposure and normally, foreign chemicals are made less reactive by the induction and therefore increased activity of these enzymes (Beischlag et al. 2008).
AHR itself is regulated by the aryl hydrocarbon receptor repressor (AHRR, aka BHLHE77, KIAA1234), an evolutionarily conserved bHLH-PAS protein that inhibits both xenobiotic-induced and constitutively active AHR transcriptional activity in many species. AHRR resides predominantly in the nuclear compartment where it competes with AHR for binding to ARNT. As a result, there is competition between AHR:ARNT and AHRR:ARNT complexes for binding to XREs in target genes and AHRR can repress the transcription activity of AHR (Hahn et al. 2009, Haarmann-Stemmann & Abel 2006).
PMID: 18540824, 16972786, 18848529

Parent pathway: Phase I - Functionalization of compounds

Steps (the source gives no order; links and order are inferred where one step's product is used by another):

1. AHR:2xHSP90:AIP:PTGES3 binds TCDD
Inputs: AHR:2xHSP90AB1:AIP:PTGES3 + TCDD
Outputs: AHR:TCDD:2xHSP90AB1:AIP:PTGES3
Compartment: cytosol
Enzyme or catalyst: AHR:2xHSP90AB1:AIP:PTGES3, nuclear receptor activity (active unit: AHR)
The aryl hydrocarbon receptor (AHR) is a ligand-activated transcription factor that can control the expression of a diverse set of genes. Two major types of environmental compounds can activate AHR signaling: halogenated aromatic hydrocarbons such as 2,3,7,8-tetrachlorodibenzo-p-dioxin (TCDD) and polycyclic aromatic hydrocarbons (PAH) such as benzo(a)pyrene. Unliganded AHR forms a complex in the cytosol with two copies of 90kD heat shock protein (HSP90AB1) (Forsythe et al. 2001), one X-associated protein (AIP) (Meyer et al. 1998), and one p23 molecular chaperone protein (PTGES3) (Nguyen et al. 2012, Beischlag et al. 2008). Here, the binding of TCDD is shown.
Where:
  AHR:2xHSP90AB1:AIP:PTGES3 = complex of AHR, 2 HSP90AB1(2-724), AIP, PTGES3
  TCDD = 2,3,7,8-tetrachlorodibenzodioxine
  AHR:TCDD:2xHSP90AB1:AIP:PTGES3 = complex of AHR:2xHSP90AB1:AIP:PTGES3, TCDD
PMID: 7961644, 12573486, 9447995, 22759865, 11274138, 18540824
Leads to: step 2

2. AHR:TCDD:2xHSP90AB1:AIP:PTGES3 translocates from cytosol to nucleoplasm
Inputs: AHR:TCDD:2xHSP90AB1:AIP:PTGES3 [cytosol]
Outputs: AHR:TCDD:2xHSP90AB1:AIP:PTGES3 [nucleoplasm]
Enzyme or catalyst: AHR:TCDD:2xHSP90AB1:AIP:PTGES3 [cytosol], nuclear receptor activity (active unit: AHR)
After ligand binding and activation, the AHR complex translocates to the nucleus by an unknown mechanism (Beischlag et al. 2008) but it has been hypothesised that ligand binding to AHR promoted p23-associated hsp90 complex-mediated interaction of AHR with the nuclear import receptor protein pendulin and subsequent nuclear translocation of the receptor (Kazlauskas et al. 2001).
PMID: 11259606, 18540824
Leads to: step 3

3. AHR:TCDD:2xHSP90AB1:AIP:PTGES3 dissociates
Inputs: AHR:TCDD:2xHSP90AB1:AIP:PTGES3
Outputs: 2xHSP90AB1:AIP:PTGES3 + AHR:TCDD
Compartment: nucleoplasm
Enzyme or catalyst: AHR:TCDD:2xHSP90AB1:AIP:PTGES3, nuclear receptor activity (active unit: AHR)
After ligand binding and activation, the AHR complex translocates to the nucleus where it disassociates from the chaperone subunits to then dimerise with the aryl hydrocarbon receptor nuclear translocator (ARNT) (Lees & Whitelaw 1999).
Where:
  2xHSP90AB1:AIP:PTGES3 = complex of AIP, 2 HSP90AB1(2-724), PTGES3
  AHR:TCDD = complex of TCDD, AHR
PMID: 10409767
Leads to: step 4

4. AHR:TCDD binds ARNT
Inputs: AHR:TCDD + ARNT, ARNT2
Outputs: AHR:TCDD:ARNT
Compartment: nucleoplasm
Enzyme or catalyst: ARNT, ARNT2, DNA-binding transcription activator activity, RNA polymerase II-specific
Ligand-bound aryl hydrocarbon receptor (AHR:TCDD) disassociates from the chaperone subunits to then dimerise with the aryl hydrocarbon receptor nuclear translocator (ARNT) (Lees & Whitelaw 1999).
Where:
  ARNT, ARNT2 = any of ARNT, ARNT2
  AHR:TCDD:ARNT = complex of AHR:TCDD, ARNT, ARNT2
PMID: 10409767

5. AHRR binds ARNT
Inputs: AHRR + ARNT, ARNT2
Outputs: AHRR:ARNT
Compartment: nucleoplasm
Enzyme or catalyst: AHRR, DNA-binding transcription repressor activity, RNA polymerase II-specific
The aryl hydrocarbon receptor repressor (AHRR) is predominantly localised in the nucleus of cells (Kanno et al. 2007) and can bind AHR nuclear translocator (ARNT). The resultant AHRR:ARNT complex can compete with AHR:ARNT for binding to the xenobiotic response element (XRE) on target genes such CYP1A1 (Evans et al. 2008, Hahn et al. 2009).
Where:
  AHRR:ARNT = complex of AHRR, ARNT, ARNT2
PMID: 18000031, 17980155, 18848529

Participating genes (7): AHR, AHRR, AIP, ARNT, ARNT2, HSP90AB1, PTGES3